Regulon: XylR regulon
Organism: Agrobacterium tumefaciens str. C58 (Cereon)
Source: RegPrecise 3
Regulator type: Transcription factor
Regulation mode: repressor
Size: 6 genes in 3 operons
Method: comparative genomics reconstruction; positions are relative to the first gene's start codon
Biological process: Xylose utilization
Effector: Xylose
Regulator family: LacI
Regulator locus tag: Atu4481
Regulog: XylR - Rhizobiales

Regulated operons:
- COG3576. Site: TTTGAGGTACGTACCTCAAT at -104 (score 6.5). Genes: COG3576 (Atu4480): Predicted flavin-nucleotide-binding protein structurally related to pyridoxine 5'-phosphate oxidase.
- xylR-xylB. Site: TATGAGGTACGTACATCATT at -72 (score 6.3). Genes: xylR (Atu4481): Transcriptional regulator for xylose utilization, LacI family; xylB (Atu4482): Xylulose kinase (EC 2.7.1.17).
- Atu3200-Atu3199-Atu3198. Site: ATTGCTTTACGTACCTCAAA at -129 (score 6.2). Genes: Atu3200: ABC transporter, nucleotide binding/ATPase protein (ribose); Atu3199: ABC transporter, membrane spanning protein; Atu3198: ABC transporter, substrate binding protein.
